Relations of Homo sapiens VN1R48P in Comparative Toxicogenomics Database, through Pathway Commons

VN1R48P is affected by N-methyl-4-phenylpyridinium [PMID 24810058].